A KEGG ortholog group

Pathways:
Lysosome (map04142)
Endocytosis (map04144)

Functional classification:
KEGG Orthology (KO) > Brite Hierarchies > Protein families: genetic information processing > Membrane trafficking
Membrane trafficking > Protein recycling > Others > Retriever complex
Membrane trafficking > Endosome - Golgi transport > Rab GTPases and associated proteins > Retromer subcomplex

The ortholog described above: vacuolar protein sorting-associated protein 29
KEGG ortholog K18467
Symbol: VPS29

Genes in model organisms:
Homo sapiens (human): VPS29
Mus musculus (house mouse): Vps29
Drosophila melanogaster (fruit fly): Vps29
Caenorhabditis elegans (nematode): vps-29
Saccharomyces cerevisiae (budding yeast): VPS29
Arabidopsis thaliana (thale cress): MAG1
Rattus norvegicus (rat): Vps29
Danio rerio (zebrafish): vps29
Schizosaccharomyces pombe (fission yeast): vps29
Oryza sativa japonica (Japanese rice): 4328954

Cross-references:
COG: COG0622
TC: 9.A.3.1.1 9.A.3.1.2 9.A.63.1.1

References:
Damen E et al. The human Vps29 retromer component is a metallo-phosphoesterase for a cation-independent mannose 6-phosphate receptor substrate peptide. Biochem J 398:399-409 (2006) doi:10.1042/BJ20060033
Verges M et al. The mammalian retromer regulates transcytosis of the polymeric immunoglobulin receptor. Nat Cell Biol 6:763-9 (2004) doi:10.1038/ncb1153
Seaman MN et al. A membrane coat complex essential for endosome-to-Golgi retrograde transport in yeast. J Cell Biol 142:665-81 (1998) PMID:9700157
